Neomycin Drug Metabolism Action Pathway (SMP0143424, PW145092)

Organism: Homo sapiens
Category: Drug Action

Compounds and other labels in the diagram:
Neomycin